UMP biosynthesis via de novo pathway in Desulforudis audaxviator (strain MP104C)

Class: Pyrimidine metabolism

Sub-pathway: (S)-dihydroorotate from bicarbonate
Step 1 of 3: Carbamoyl phosphate synthase large chain, gene carB (Daud_1302), UniProt B1I4M8, EC 6.3.4.16, 6.3.5.5
  hydrogencarbonate + L-glutamine + 2 ATP + H2O = carbamoyl phosphate + L-glutamate + 2 ADP + phosphate + 2 H(+) [RHEA:18633]
  hydrogencarbonate + NH4(+) + 2 ATP = carbamoyl phosphate + 2 ADP + phosphate + 2 H(+) [RHEA:18029]
  Cofactors: Mg(2+), Mn(2+)
  Function: Large subunit of the glutamine-dependent carbamoyl phosphate synthetase (CPSase). CPSase catalyzes the formation of carbamoyl phosphate from the ammonia moiety of glutamine, carbonate, and phosphate donated by ATP, constituting the first step of 2 biosynthetic pathways, one leading to arginine and/or urea and the other to pyrimidine nucleotides. The large subunit (synthetase) binds the substrates ammonia (free or transferred from glutamine from the small subunit), hydrogencarbonate and ATP and carries out an ATP-coupled ligase reaction, activating hydrogencarbonate by forming carboxy phosphate which reacts with ammonia to form carbamoyl phosphate.
  Evidence for the pathway: by sequence model
Step 2 of 3: Aspartate carbamoyltransferase catalytic subunit, gene pyrB (Daud_1305), UniProt B1I4N1, EC 2.1.3.2
  carbamoyl phosphate + L-aspartate = N-carbamoyl-L-aspartate + phosphate + H(+) [RHEA:20013]
  Function: Catalyzes the condensation of carbamoyl phosphate and aspartate to form carbamoyl aspartate and inorganic phosphate, the committed step in the de novo pyrimidine nucleotide biosynthesis pathway.
  Evidence for the pathway: by sequence model

Sub-pathway: orotate from (S)-dihydroorotate (NAD(+) route)
Step 1 of 1: Dihydroorotate dehydrogenase B (NAD(+)), catalytic subunit, gene pyrD (Daud_1300), UniProt B1I4M6, EC 1.3.1.14
  (S)-dihydroorotate + NAD(+) = orotate + NADH + H(+) [RHEA:13513]
  Cofactors: FMN
  Location: Cytoplasm
  Function: Catalyzes the conversion of dihydroorotate to orotate with NAD(+) as electron acceptor.
